# REEP6
Organism: Homo sapiens
Identifier: Q96HR9
Protein name: Receptor expression-enhancing protein 6

Regulation collected from pathway and interaction resources:
Binding partners, no direction known: COQ8A [HINT, HuRI, IntAct; PMID 25910212, 25416956, 31515488]; FHIP1B [HPRD, IntAct, SPIKE; PMID 16189514, 25416956, 17145710]; LITAF [HINT, HuRI, IntAct; PMID 25910212, 25416956, 31515488]; NDRG4 [HINT, HuRI, IntAct; PMID 26871637, 32296183]; RETREG3 [HINT, HuRI; PMID 33961781]; SNX1 [HuRI, IntAct; PMID 21988832, 25416956]; SNX15 [HuRI, IntAct; PMID 21516116, 25416956, 31515488]; SPG21 [HuRI, IntAct; PMID 25416956, 31515488]

Intercellular roles and location: intracellular, transmembrane